The Allergen Asp F2-like Protein (Asp F2) Family (TC 8.A.190)

Transporter Classification Database family. Class 8: Accessory Factors Involved in Transport; subclass 8.A: Auxiliary transport proteins.

The Allergen Asp F2-like Protein (Asp F2) Family Verticillium dahliae, a notorious phytopathogenic fungus, causes vascular wilt diseases in many plant species (Guo et al. 2022). The melanized microsclerotia enable V. dahliae to survive for years in soil and are crucial for its disease cycle. The secretory protein, Deletion of VdASP F2 from V. dahliae affected the formation of microsclerotia under adverse environmental conditions. VdASP F2 is localized to the cell wall, and transmembrane ion channel protein VdTRP (see TC# 1.A.4.9.6 and 7) interacts with VdASP F2. The deletion mutant was analysed showing that VdTRP is required for microsclerotial production, but it is not essential for stress resistance, carbon utilization and pathogenicity. Some differentially expressed genes related to melanin synthesis and microsclerotial formation were downregulated in the VdTRP deletion mutants. Thus, VdASP F2 regulates the formation of melanized microsclerotia by interacting with VdTRP (Guo et al. 2022). This protein is homologous to the pH-regulated antigen PRA1 (see TC#s 2.A.5.1.15 and 2.A.5.1.22). The latter entry includes an Asp F2 homolog that functions in conjunction with a Zinc uptake transporter of the ZIP family as a zincophore, feeding Zn2+ into the transporter (see TC# 2.A.5.1.22).